MNXR193954: reaction in the MetaNetX namespace

Reaction: succinate (MNXM25) [side 1] = fumarate (MNXM737340) [side 1] + 2 e(-) (MNXM861) [side 2]
Not balanced or not checked. Transport between compartments.
Compounds:
- succinate (MNXM25; chebi:30031), C4H4O4, charge -2, SMILES O=C([O-])CCC(=O)[O-]
- fumarate (MNXM737340; chebi:29806), C4H2O4, charge -2, SMILES O=C([O-])/C=C/C(=O)[O-]
- e(-) (MNXM861; chebi:10545)

The same reaction in each source database:
- MetaCyc RXN1YI0-24: fumarate [outside] + 2 H+ [outside] + 2 E- [inside] => succinate [outside]
